Schematic overview of the molecular pathways involved in necroptosis
Necroptosis: A new way of dying?. Britt Hanson. Cancer Biol Ther. 2016;17(9):899-910. PMC5036404, F2

A schematic overview of the molecular pathways involved in necroptosis. Signaling can occur via 4 mentioned modes, namely TNFα binding TNFR1 in a paracrine as well as autocrine manner, interferon (IFN) binding IFN receptors (IFNR) and endosomal viral double stranded RNA (dsRNA) binding toll-like receptor 3 (TLR3). TNFα-induced signaling results in the formation of the pro-survival complex I which signals to apoptosis, necroptosis or, as seen in , to cell survival. An NF-κB-independent JNK signaling pathway via EDD activation following DNA damage and association with RIP1 results in autocrine TNFα production, also seen in . TRAF2 stabilization of complex I is inhibited by the interaction between the mixed lineage kinase domain-like protein (MLKL), TRAF2 and TNFR2 as promoted by cIAP-induced TRAF2 ubiquitination. Removal of caspase inhibition and ubiquitination of RIP1, either by loss of cellular inhibitors of apoptosis (cIAPs) or deubiquitination by cylindromatosis (CYLD), allows for the formation of the cytosolic complex IIa and IIb which may result in apoptosis or, upon inhibition of caspases, necroptosis via the formation of the necrosome. The necrosome forms by the interaction between RIP1, RIP3 and MLKL which then results in the interaction between RIP3 and the long and short isoforms of the phosphoglycerate mutase family member 5 protein (PGAM5) to activate dynamin-related protein (DRP1) or induce plasma membrane permeabilisation (PMP). DRP1 causes mitochondrial fission and PMP results in the release of damage-associated molecular patterns (DAMPs). The ripoptosome can be recruited to the necrosome by an unknown mechanism to result in necroptotic cell death. Within the ripotosome, cellular FLIP isoforms either promote or inhibit cell death. Dimerised RIP1 interacts with FADD to either activate Caspase-8 or, if cFLIPL dimerises with Caspase-8 a non-canonical catalytic complex is formed both resulting in inactivation of RIP1/3. One outcome is apoptosis and the other pro-survival signaling. Another pro-survival cascade involves NF-κB-dependent JNK and IKK signaling, as seen in . The pathway can be artificially activated by SMAC-mimetics, as well as zFAD.fmk through the inhibition of apoptosis or by activation of ripoptosome formation with Poly(I:C). Necroptosis is inhibited experimentally by inhibition of RIP1 kinase activity with Nec-1s and at MLKL by Necrosulfonamide (NSA).

Candidate Homo sapiens genes, from OCR of the figure and alias matching: TNF, TRADD, TRAF2, MLKL, CYLD, IFNR, TLR3, FADD
